Regulon: L19_leader regulon
Species: Staphylococcus saprophyticus subsp. saprophyticus ATCC 15305
Database: RegPrecise 3
Biological process: Ribosome biogenesis
Regulator family: RF00556
Regulog: L19_leader - Staphylococcaceae
Regulator type: RNA regulatory element
Size: 1 genes in 1 operons
Method: comparative genomics reconstruction; positions are relative to the first gene's start codon

Regulated operons:
- rplS. Element: CACTATGATCCGCTG... at -62 (score 38.8). Genes: rplS (SSP1526): LSU ribosomal protein L19p.
